Olfr114 (MGI:MGI:2177497)
GO-CAM causal activity model. Organism: Mus musculus.

Annotated activities:
- Or14j3 acts causally upstream of or within sensory perception of smell [sequence alignment: PMID 14611657]
- Or14j3 acts causally upstream of or within G protein-coupled receptor signaling pathway [sequence alignment: PMID 14611657]
- Or14j3 has olfactory receptor activity [sequence alignment: PMID 14611657]
Other statements:
- Or14j3 (located in membrane) [sequence alignment: PMID 14611657]